EC 1.3.1.94: polyprenal reductase

Reaction catalysed:
- a di-trans,poly-cis-dolichal + NADP(+) = a di-trans,poly-cis-polyprenal + NADPH + H(+)
Other names: polyprenol reductase
Comments:
- The enzyme, isolated from human fetal brain tissue but present in all eukaryotes, catalyzes the reduction of the terminal double bond next to the aldehyde group.
- In mammalian cells dolichols are predominantly 18-21 isoprene units in length.
Class: Oxidoreductases (EC 1.-.-.-) > Acting on the CH-CH group of donors (EC 1.3.-.-) > With NAD(+) or NADP(+) as acceptor (EC 1.3.1.-)
Rhea reactions: a di-trans,poly-cis-dolichol + NADP(+) = a di-trans,poly-cis-polyprenol + NADPH + H(+) (RHEA:34279); a di-trans,poly-cis-dolichal + NADP(+) = a di-trans,poly-cis-polyprenal + NADPH + H(+) (RHEA:80727)
Pathways recorded on its proteins:
- Protein modification; protein glycosylation (18)

Swiss-Prot proteins (18 in 15 organisms):
- Ailuropoda melanoleuca (Giant panda): SRD5A3 (D2HBV9)
- Arabidopsis thaliana (Mouse-ear cress): PPRD1 (Q9CAH5), PPRD2 (Q9SI62)
- Caenorhabditis briggsae: CBG09584 (A8X8R3)
- Caenorhabditis elegans: srdf-3 (Q17428)
- Danio rerio (Zebrafish) (Brachydanio rerio): srd5a3 (Q5RIU9)
- Drosophila melanogaster (Fruit fly): Pprd (Q9VLP9)
- Homo sapiens (Human): SRD5A3 (Q9H8P0)
- Mesocricetus auratus (Golden hamster): Srd5a3 (C7T2J9)
- Mus musculus (Mouse): Srd5a3 (Q9WUP4)
- Oryza sativa subsp. indica (Rice): OsI_17065 (A2XWN6), OsI_26070 (B8B6G5)
- Oryza sativa subsp. japonica (Rice): Os04g0576800 (Q7XUH5), Os07g0493400 (Q7F0Q2)
- Rattus norvegicus (Rat): Srd5a3 (Q5RJM1)
- Saccharomyces cerevisiae (strain ATCC 204508 / S288c) (Baker's yeast): DFG10 (P40526)
- Xenopus laevis (African clawed frog): srd5a3 (Q8AVI9)
- Xenopus tropicalis (Western clawed frog) (Silurana tropicalis): srd5a3 (Q0P4J9)
